Kinase or kinase group: GSK-3 group
Species: Mus musculus
Database: Phospho.ELM

Substrates and sites (3):
- Mdm2 (MDM2 proto-oncogene): S240 SGDCLDQDSVSDQFSVEFEVE; PMID 15610030
- Cebpa (CCAAT/enhancer binding protein alpha): T222 TTMHLQPGHPTPPPTPVPSPH; T226 LQPGHPTPPPTPVPSPHAAPA; PMID 10567568, 12668682
- Cdh1 (cadherin 1): S849 GSGSEAASLSSLNSSESDQDQ; PMID 10671552
